A KEGG ortholog group

Reactions catalysed
  L-Serine <=> Pyruvate + Ammonia (R00220)
  L-Serine <=> Dehydroalanine + H2O (R00590)

Pathways
  Glycine, serine and threonine metabolism (map00260)
  Cysteine and methionine metabolism (map00270)
  Metabolic pathways (map01100)
  Biosynthesis of secondary metabolites (map01110)
  Carbon metabolism (map01200)
  Biosynthesis of amino acids (map01230)

Modules
  Betaine degradation, bacteria, betaine => pyruvate (M00975)

Functional classification
  Enzymes > 4. Lyases > 4.3  Carbon-nitrogen lyases > 4.3.1  Ammonia-lyases > 4.3.1.17  L-serine ammonia-lyase

This ortholog is L-serine dehydratase.
KEGG ortholog K01752
Symbol: sdaA, sdaB, tdcG
EC: 4.3.1.17

Genes in model organisms
  Homo sapiens (human): SDS
  Escherichia coli K-12 MG1655: sdaA, sdaB, tdcG
  Bacillus subtilis subsp. subtilis 168: sdaAB, sdaAA
  Mycobacterium tuberculosis H37Rv: sdaA
  Pseudomonas aeruginosa PAO1: sdaA, sdaB

Cross-references
  COG: COG1760
  GO: 0003941

References
  Su HS et al. L-serine degradation in Escherichia coli K-12: cloning and sequencing of the sdaA gene. J Bacteriol 171:5095-102 (1989) PMID:2504697
  Shao Z and Newman EB. Sequencing and characterization of the sdaB gene from Escherichia coli K-12. Eur J Biochem 212:777-84 (1993) PMID:8385012
